EC 1.3.98.4: 5a,11a-dehydrotetracycline reductase

Reaction catalysed:
- tetracycline + oxidized coenzyme F420-(gamma-L-Glu)(n) + H(+) = 5a,11a-dehydrotetracycline + reduced coenzyme F420-(gamma-L-Glu)(n)
Other names: 12-dehydrotetracycline dehydrogenase; 12-dehydrotetracycline reductase; dehydrooxytetracycline dehydrogenase
Comments:
- The enzyme, characterized from the bacteria Streptomyces aureofaciens and Streptomyces rimosus, catalyzes the last step in the biosynthesis of the tetracycline antibiotics tetracycline and oxytetracycline.
Class: Oxidoreductases (EC 1.-.-.-) > Acting on the CH-CH group of donors (EC 1.3.-.-) > With other, known, acceptors (EC 1.3.98.-)
Rhea reactions: tetracycline + oxidized coenzyme F420-(gamma-L-Glu)(n) + H(+) = 5a,11a-dehydrotetracycline + reduced coenzyme F420-(gamma-L-Glu)(n) (RHEA:50384); oxytetracycline + oxidized coenzyme F420-(gamma-L-Glu)(n) + H(+) = 5a,11a-dehydrooxytetracycline + reduced coenzyme F420-(gamma-L-Glu)(n) (RHEA:50392)
Pathways recorded on its proteins:
- Antibiotic biosynthesis; oxytetracycline biosynthesis (1)

Swiss-Prot proteins (1 in 1 organisms):
- Streptomyces rimosus subsp. rimosus (strain ATCC 10970 / DSM 40260 / JCM 4667 / NRRL 2234): oxyR (L8EYU3)
